EC 3.4.21.98: hepacivirin (BRENDA) (part 15 of 17)
Reaction: Hydrolysis of four peptide bonds in the viral precursor polyprotein, commonly with Asp or Glu in the P6 position, Cys or Thr in P1 and Ser or Ala in P1'

Protein in West Nile virus: recombinantenzyme [Shiryaev 2006]; recombinant protein consisting of a 40-residue component of cofactor NS2B tethered via a noncleavable nonapeptide to the N-terminal 184 residues of enzyme [Nall 2004]; studied in [Chappell 2005, Chappell 2006, Knox 2006]
Substrates and products in West Nile virus: Boc-RVRR-7-amido-4-methylcoumarin + H2O -> ? [Shiryaev 2006]; no substrate: Boc-AGPR-AMC, Boc-QAR-AMC, Boc-O-benzyl-EGR-pNA [Shiryaev 2006]; myelin basic protein + H2O -> ? [Shiryaev 2006]; Pyr-RTKR-7-amido-4-methylcoumarin + H2O -> ? [Shiryaev 2006]; Z-RR-7-amido-4-methylcoumarin + H2O -> ? [Shiryaev 2006]; Ac-DPNRKR-4-nitroanilide + H2O -> ? [Nall 2004]; Ac-FASGKR-4-nitroanilide + H2O -> ? [Nall 2004]; Ac-KPGLKR-4-nitroanilide + H2O -> ? [Nall 2004, Chappell 2005]; Ac-LQYTKR-4-nitroanilide + H2O -> ? [Nall 2004]; substrate P1 R residue strongly interacts with S1 residues D129, Y150, and S163. P2 K residue makes an essential interaction with N152 at S2 [Chappell 2005]; 2-Naph-3Pya-Lys-Arg-p-nitroanilide + H2O -> ? [Chappell 2006]; 2-Naph-Cit-Lys-Arg-p-nitroanilide + H2O -> ? [Chappell 2006]; 2-Naph-Cit-Orn-Arg-p-nitroanilide + H2O -> ? [Chappell 2006]; 2-Naph-hArg-Lys-Arg-p-nitroanilide + H2O -> ? [Chappell 2006]; 2-Naph-Lys-AcLys-Arg-p-nitroanilide + H2O -> ? [Chappell 2006]; 2-Naph-Lys-Arg-Arg-p-nitroanilide + H2O -> ? [Chappell 2006]; 2-Naph-Lys-Cit-Arg-p-nitroanilide + H2O -> ? [Chappell 2006]; 2-Naph-Lys-hArg-Arg-p-nitroanilide + H2O -> ? [Chappell 2006]; 2-Naph-Lys-Lys-Arg-p-nitroanilide + H2O -> ? [Chappell 2006]; 2-Naph-Lys-Orn-Arg-p-nitroanilide + H2O -> ? [Chappell 2006]; 2-Naph-Orn-Lys-Arg-p-nitroanilide + H2O -> ? [Chappell 2006]; 2-Naph-Orn-Orn-Arg-p-nitroanilide + H2O -> ? [Chappell 2006]; Ac-Aib-Lys-Lys-Arg-p-nitroanilide + H2O -> ? [Chappell 2006]; Ac-Aoc-Lys-Lys-Arg-p-nitroanilide + H2O -> ? [Chappell 2006]; Ac-Cha-Lys-Lys-Arg-p-nitroanilide + H2O -> ? [Chappell 2006]; Ac-Chg-Lys-Lys-Arg-p-nitroanilide + H2O -> ? [Chappell 2006]; Ac-Leu-3Pya-Lys-Arg-p-nitroanilide + H2O -> ? [Chappell 2006]; Ac-Leu-4Pya-Lys-Arg-p-nitroanilide + H2O -> ? [Chappell 2006]; Ac-Leu-aPhe-Lys-Arg-p-nitroanilide + H2O -> ? [Chappell 2006]; Ac-Leu-Cit-Lys-Arg-p-nitroanilide + H2O -> ? [Chappell 2006]; Ac-Leu-Gln-Tyr-Thr-Lys-Arg-p-nitroanilide + H2O -> ? [Chappell 2006]; Ac-Leu-hArg-Lys-Arg-p-nitroanilide + H2O -> ? [Chappell 2006]; Ac-Leu-Lys-Lys-Arg-p-nitroanilide + H2O -> ? [Chappell 2006]; Ac-Leu-nPhe-Lys-Arg-p-nitroanilide + H2O -> ? [Chappell 2006]; Ac-Leu-Orn-Lys-Arg-p-nitroanilide + H2O -> ? [Chappell 2006]; Ac-Nle-Lys-Lys-Arg-p-nitroanilide + H2O -> ? [Chappell 2006]; Ac-Nva-Lys-Lys-Arg-p-nitroanilide + H2O -> ? [Chappell 2006]; Ac-Tbg-Lys-Lys-Arg-p-nitroanilide + H2O -> ? [Chappell 2006]; no activity with 2-Naph-Lys-aPhe-Arg-p-nitroanilide, 2-Naph-Lys-nLeu-Arg-p-nitroanilide and 2-Naph-Lys-Phe-Arg-p-nitroanilide [Chappell 2006]
Substrates and products in West Nile virus: Bz-nKRR-7-amido-4-methylcoumarin + H2O -> ? [Knox 2006]
Cofactors in West Nile virus: cofactor NS2B strongly influences the preference of flavivirus proteases for lysine or arginine at P2 in substrates [Chappell 2006]; NS2B domain important in substrate-based inhibitor binding [Knox 2006]
Inhibitors (-) in West Nile virus: alpha1-anitrypsin [Shiryaev 2006]; Aprotinin [Shiryaev 2006]; deca-D-Arg-NH2 [Shiryaev 2006]; dodeca-D-Arg-NH2 [Shiryaev 2006]; dodeka-D-Arg-NH2 [Shiryaev 2006]; hepta-D-Arg-NH2 [Shiryaev 2006]; hexa-D-Arg-NH2 [Shiryaev 2006]; nona-D-Arg-NH2 (reduces infection in primary neurons) [Shiryaev 2006]; octa-D-Arg-NH2 [Shiryaev 2006]; undeca-D-Arg-NH2 [Shiryaev 2006]; Ac-FASGKR-arginylaldehyde (competitive, 50% inhibition at about 0.001 mM) [Nall 2004]; Bz-Ala-Lys-Arg-Arg-H [Knox 2006]; Bz-D-Nle-Lys-Arg-Arg-H [Knox 2006]; Bz-N-Me-Nle-Lys-Arg-Arg-H [Knox 2006]; Bz-Nle-Ala-Arg-Arg-H [Knox 2006]; Bz-Nle-D-Lys-Arg-Arg-H [Knox 2006]; Bz-Nle-Lys-Ala-Arg-H [Knox 2006]; Bz-Nle-Lys-Arg-(p-Cl)-Phe-H [Knox 2006]; Bz-Nle-Lys-Arg-(p-CN)-Phe-H [Knox 2006]; Bz-Nle-Lys-Arg-(p-guanidinyl)-Phe-H [Knox 2006]; Bz-Nle-Lys-Arg-(p-Ph)-Phe-H [Knox 2006]; Bz-Nle-Lys-Arg-Ala-H [Knox 2006]; Bz-Nle-Lys-Arg-Arg-H [Knox 2006]; Bz-Nle-Lys-Arg-D-Arg-H [Knox 2006]; Bz-Nle-Lys-Arg-His-H [Knox 2006]; Bz-Nle-Lys-Arg-Lys-H [Knox 2006]; Bz-Nle-Lys-Arg-Phe-H [Knox 2006]; Bz-Nle-Lys-Arg-Phg-H [Knox 2006]; Bz-Nle-Lys-Arg-Trp-H [Knox 2006]; Bz-Nle-Lys-Arg-Tyr-H [Knox 2006]; Bz-Nle-Lys-D-Arg-Arg-H [Knox 2006]; Bz-Nle-Lys-Lys(Z)-Arg-H [Knox 2006]; Bz-Nle-Lys-Lys-Arg-H [Knox 2006]; Bz-Nle-Lys-N-Me-Arg-Arg-H [Knox 2006]; Bz-Nle-Lys-Phe-Arg-H [Knox 2006]; Bz-Nle-N-Me-Lys-Arg-Arg-H [Knox 2006]; Bz-Nle-Phe-Arg-Arg-H [Knox 2006]; Bz-Nle-Pro-Arg-Arg-H [Knox 2006]; Bz-Phe-Lys-Arg-Arg-H [Knox 2006]
Ki in West Nile virus: 0.000001 mM for undeca-D-Arg-NH2 (pH 8.0, 18°C) [Shiryaev 2006]; 0.000001 mM for dodeka-D-Arg-NH2 (pH 8.0, 18°C) [Shiryaev 2006]; 0.000002 mM for deca-D-Arg-NH2 (pH 8.0, 18°C) [Shiryaev 2006]; 0.000006 mM for nona-D-Arg-NH2 (pH 8.0, 18°C) [Shiryaev 2006]; 0.000017 mM for octa-D-Arg-NH2 (pH 8.0, 18°C) [Shiryaev 2006]; 0.000026 mM for Aprotinin (pH 8.0, 18°C) [Shiryaev 2006]; 0.000041 mM for hepta-D-Arg-NH2 (pH 8.0, 18°C) [Shiryaev 2006]; 0.000478 mM for hexa-D-Arg-NH2 (pH 8.0, 18°C) [Shiryaev 2006]; 0.00059 mM for alpha1-antitrypsin (pH 8.0, 18°C) [Shiryaev 2006]
IC50 in West Nile virus: 0.7 mM for Bz-Ala-Lys-Arg-Arg-H [Knox 2006]; 1.2 mM for Bz-Phe-Lys-Arg-Arg-H [Knox 2006]; 1.9 mM for Bz-Nle-Lys-Lys-Arg-H [Knox 2006]; 2.6 mM for Bz-D-Nle-Lys-Arg-Arg-H [Knox 2006]; 3.8 mM for Bz-Nle-Ala-Arg-Arg-H [Knox 2006]; 4.1 mM for Bz-Nle-Lys-Arg-Arg-H [Knox 2006]; 4.2 mM for Bz-Nle-Phe-Arg-Arg-H [Knox 2006]; 4.6 mM for Bz-Nle-Lys-Arg-Ala-H [Knox 2006]; 9.3 mM for Bz-N-Me-Nle-Lys-Arg-Arg-H [Knox 2006]; 10 mM for Bz-Nle-Lys-Arg-Trp-H [Knox 2006]; 11.8 mM for Bz-Nle-Lys-Arg-(p-guanidinyl)-Phe-H [Knox 2006]; 14 mM for Bz-Nle-Lys-Arg-D-Arg-H [Knox 2006]; 14.3 mM for Bz-Nle-Pro-Arg-Arg-H [Knox 2006]; 22.7 mM for Bz-Nle-Lys-Arg-(p-Ph)-Phe-H [Knox 2006]; 23.8 mM for Bz-Nle-D-Lys-Arg-Arg-H [Knox 2006]; 41.5 mM for Bz-Nle-Lys-Arg-Tyr-H [Knox 2006]; 43.1 mM for Bz-Nle-Lys-Arg-His-H [Knox 2006]; 57.7 mM for Bz-Nle-Lys-Arg-Lys-H [Knox 2006]; 57.8 mM for Bz-Nle-Lys-N-Me-Arg-Arg-H [Knox 2006]; 62 mM for Bz-Nle-Lys-Arg-(p-CN)-Phe-H [Knox 2006]; 73.6 mM for Bz-Nle-N-Me-Lys-Arg-Arg-H [Knox 2006]; 90.9 mM for Bz-Nle-Lys-Arg-Phg-H [Knox 2006]; 99.5 mM for Bz-Nle-Lys-Lys(Z)-Arg-H [Knox 2006]; 108 mM for Bz-Nle-Lys-Phe-Arg-H [Knox 2006]; 109.8 mM for Bz-Nle-Lys-Arg-Phe-H [Knox 2006]; 128.6 mM for Bz-Nle-Lys-D-Arg-Arg-H [Knox 2006]; 202.8 mM for Bz-Nle-Lys-Arg-(p-Cl)-Phe-H [Knox 2006]; 262 mM for Bz-Nle-Lys-Ala-Arg-H [Knox 2006]
KM in West Nile virus: 0.041 mM for Boc-RVRR-7-amido-4-methylcoumarin (pH 8.0, 18°C) [Shiryaev 2006]; 0.043 mM for Pyr-RTKR-7-amido-4-methylcoumarin (pH 8.0, 18°C) [Shiryaev 2006]; 0.146 mM for Z-RR-7-amido-4-methylcoumarin (pH 8.0, 18°C) [Shiryaev 2006]; 0.45 mM for Ac-FASGKR-4-nitroanilide (37°C, pH 9.5) [Nall 2004]; 0.74 mM for Ac-DPNRKR-4-nitroanilide (37°C, pH 9.5) [Nall 2004]; 0.821 mM for Ac-KPGLKR-4-nitroanilide (37°C, pH 9.5) [Nall 2004]; 0.892 mM for Ac-LQYTKR-4-nitroanilide (37°C, pH 9.5) [Nall 2004]; 0.17 mM for Ac-KPGLKR-4-nitroanilide (wild-type, pH 9.5, 37°C) [Chappell 2005]; 0.246 mM for Ac-KPGLKR-4-nitroanilide (mutant Y150F, pH 9.5, 37°C) [Chappell 2005]; 0.357 mM for Ac-KPGLKR-4-nitroanilide (mutant S160A, pH 9.5, 37°C) [Chappell 2005]; 0.36 mM for Ac-KPGLKR-4-nitroanilide (mutant V115A, pH 9.5, 37°C) [Chappell 2005]; 0.561 mM for Ac-KPGLKR-4-nitroanilide (mutant D129E, pH 9.5, 37°C) [Chappell 2005]; 0.611 mM for Ac-KPGLKR-4-nitroanilide (mutant D129N, pH 9.5, 37°C) [Chappell 2005]; 2.942 mM for Ac-KPGLKR-4-nitroanilide (mutant D129A, pH 9.5, 37°C) [Chappell 2005]; 0.021 mM for 2-Naph-Cit-Lys-Arg-p-nitroanilide [Chappell 2006]; 0.0229 mM for 2-Naph-Orn-Orn-Arg-p-nitroanilide [Chappell 2006]; 0.0254 mM for 2-Naph-Lys-Lys-Arg-p-nitroanilide [Chappell 2006]; 0.0267 mM for 2-Naph-Lys-hArg-Arg-p-nitroanilide [Chappell 2006]; 0.0368 mM for 2-Naph-Lys-Orn-Arg-p-nitroanilide [Chappell 2006]; 0.038 mM for 2-Naph-Orn-Lys-Arg-p-nitroanilide [Chappell 2006]; 0.0434 mM for 2-Naph-Lys-Arg-Arg-p-nitroanilide [Chappell 2006]; 0.048 mM for 2-Naph-hArg-Lys-Arg-p-nitroanilide [Chappell 2006]; 0.0546 mM for Ac-Leu-Lys-Lys-Arg-p-nitroanilide [Chappell 2006]; 0.0625 mM for Ac-Leu-hArg-Lys-Arg-p-nitroanilide [Chappell 2006]; 0.0658 mM for 2-Naph-3Pya-Lys-Arg-p-nitroanilide [Chappell 2006]; 0.0673 mM for Ac-Nva-Lys-Lys-Arg-p-nitroanilide [Chappell 2006]; 0.0699 mM for Ac-Cha-Lys-Lys-Arg-p-nitroanilide [Chappell 2006]; 0.0755 mM for Ac-Aoc-Lys-Lys-Arg-p-nitroanilide [Chappell 2006]; 0.0797 mM for Ac-Aib-Lys-Lys-Arg-p-nitroanilide [Chappell 2006]; 0.0807 mM for Ac-Nle-Lys-Lys-Arg-p-nitroanilide [Chappell 2006]; 0.0819 mM for Ac-Chg-Lys-Lys-Arg-p-nitroanilide [Chappell 2006]; 0.0887 mM for Ac-Leu-3Pya-Lys-Arg-p-nitroanilide [Chappell 2006]; 0.096 mM for Ac-Leu-Lys-Lys-Arg-p-nitroanilide (NS3 mutant V166L) [Chappell 2006]; 0.0977 mM for 2-Naph-Lys-Lys-Arg-p-nitroanilide (NS3 mutant V154F) [Chappell 2006]; 0.1007 mM for 2-Naph-Cit-Orn-Arg-p-nitroanilide [Chappell 2006]
KM in West Nile virus: 0.1055 mM for Ac-Leu-Orn-Lys-Arg-p-nitroanilide [Chappell 2006]; 0.1342 mM for Ac-Tbg-Lys-Lys-Arg-p-nitroanilide [Chappell 2006]; 0.1413 mM for Ac-Leu-aPhe-Lys-Arg-p-nitroanilide [Chappell 2006]; 0.164 mM for Ac-Leu-Lys-Lys-Arg-p-nitroanilide (NS3 mutant M156A) [Chappell 2006]; 0.169 mM for Ac-Leu-Lys-Lys-Arg-p-nitroanilide (NS3 mutant T111F) [Chappell 2006]; 0.19 mM for Ac-Leu-Lys-Lys-Arg-p-nitroanilide (NS3 mutant V154L) [Chappell 2006]; 0.199 mM for Ac-Leu-Gln-Tyr-Thr-Lys-Arg-p-nitroanilide [Chappell 2006]; 0.207 mM for Ac-Leu-Lys-Lys-Arg-p-nitroanilide (NS3 mutant I155F) [Chappell 2006]; 0.2086 mM for Ac-Leu-Cit-Lys-Arg-p-nitroanilide [Chappell 2006]; 0.214 mM for Ac-Leu-Lys-Lys-Arg-p-nitroanilide (NS3 mutant T111L) [Chappell 2006]; 0.221 mM for Ac-Leu-Lys-Lys-Arg-p-nitroanilide (NS3 mutant A164S) [Chappell 2006]; 0.232 mM for Ac-Leu-Gln-Tyr-Thr-Lys-Arg-p-nitroanilide (NS3 mutant V166L) [Chappell 2006]; 0.2541 mM for Ac-Leu-nPhe-Lys-Arg-p-nitroanilide [Chappell 2006]; 0.2548 mM for Ac-Leu-4Pya-Lys-Arg-p-nitroanilide [Chappell 2006]; 0.263 mM for Ac-Leu-Lys-Lys-Arg-p-nitroanilide (NS3 mutant V154F) [Chappell 2006]; 0.268 mM for Ac-Leu-Lys-Lys-Arg-p-nitroanilide (NS3 mutant I162F) [Chappell 2006]; 0.331 mM for Ac-Leu-Lys-Lys-Arg-p-nitroanilide (NS3 mutant A164V) [Chappell 2006]; 0.344 mM for Ac-Leu-Gln-Tyr-Thr-Lys-Arg-p-nitroanilide (NS3 mutant V154L) [Chappell 2006]; 0.376 mM for Ac-Leu-Gln-Tyr-Thr-Lys-Arg-p-nitroanilide (NS3 mutant T111F) [Chappell 2006]; 0.416 mM for Ac-Leu-Gln-Tyr-Thr-Lys-Arg-p-nitroanilide (NS3 mutant I162F) [Chappell 2006]; 0.432 mM for Ac-Leu-Lys-Lys-Arg-p-nitroanilide (NS3 mutant D129E) [Chappell 2006]; 0.617 mM for Ac-Leu-Gln-Tyr-Thr-Lys-Arg-p-nitroanilide (NS3 mutant T111L) [Chappell 2006]; 0.635 mM for Ac-Leu-Lys-Lys-Arg-p-nitroanilide (NS3 mutant D129A) [Chappell 2006]; 0.879 mM for Ac-Leu-Gln-Tyr-Thr-Lys-Arg-p-nitroanilide (NS3 mutant M156A) [Chappell 2006]; 2.303 mM for 2-Naph-Lys-AcLys-Arg-p-nitroanilide [Chappell 2006]; 3.423 mM for 2-Naph-Lys-Cit-Arg-p-nitroanilide [Chappell 2006]
kcat in West Nile virus: 0.062 s-1 for Z-RR-7-amido-4-methylcoumarin (pH 8.0, 18°C) [Shiryaev 2006]; 0.073 s-1 for Boc-RVRR-7-amido-4-methylcoumarin (pH 8.0, 18°C) [Shiryaev 2006]; 43 s-1 for Pyr-RTKR-7-amido-4-methylcoumarin (pH 8.0, 18°C) [Shiryaev 2006]; 1.1 s-1 for Ac-LQYTKR-4-nitroanilide (37°C, pH 9.5) [Nall 2004]; 1.3 s-1 for Ac-DPNRKR-4-nitroanilide (37°C, pH 9.5) [Nall 2004]; 1.5 s-1 for Ac-KPGLKR-4-nitroanilide (37°C, pH 9.5) [Nall 2004]; 1.9 s-1 for Ac-FASGKR-4-nitroanilide (37°C, pH 9.5) [Nall 2004]; 0.011 s-1 for Ac-KPGLKR-4-nitroanilide (mutant D129A, pH 9.5, 37°C) [Chappell 2005]; 0.019 s-1 for Ac-KPGLKR-4-nitroanilide (mutant D129E, pH 9.5, 37°C) [Chappell 2005]; 0.038 s-1 for Ac-KPGLKR-4-nitroanilide (mutant D129N, pH 9.5, 37°C) [Chappell 2005]; 0.133 s-1 for Ac-KPGLKR-4-nitroanilide (mutant Y150F, pH 9.5, 37°C) [Chappell 2005]; 0.394 s-1 for Ac-KPGLKR-4-nitroanilide (mutant S160A, pH 9.5, 37°C) [Chappell 2005]; 0.872 s-1 for Ac-KPGLKR-4-nitroanilide (mutant V115A, pH 9.5, 37°C) [Chappell 2005]; 0.965 s-1 for Ac-KPGLKR-4-nitroanilide (wild-type, pH 9.5, 37°C) [Chappell 2005]; 6.08 s-1 for Ac-KPGLKR-4-nitroanilide (mutant V115A, pH 9.5, 37°C) [Chappell 2005]; 6.08 s-1 for Ac-KPGLKR-4-nitroanilide (wild-type, pH 9.5, 37°C) [Chappell 2005]; 0.018 s-1 for Ac-Leu-Gln-Tyr-Thr-Lys-Arg-p-nitroanilide (NS3 mutant T111L) [Chappell 2006]; 0.036 s-1 for Ac-Leu-Lys-Lys-Arg-p-nitroanilide (NS3 mutant D129E) [Chappell 2006]; 0.04 s-1 for Ac-Leu-Gln-Tyr-Thr-Lys-Arg-p-nitroanilide (NS3 mutant I162F) [Chappell 2006]; 0.0431 s-1 for 2-Naph-Lys-Lys-Arg-p-nitroanilide (NS3 mutant V154F) [Chappell 2006]; 0.048 s-1 for Ac-Leu-Lys-Lys-Arg-p-nitroanilide (NS3 mutant D129A) [Chappell 2006]; 0.051 s-1 for Ac-Leu-Gln-Tyr-Thr-Lys-Arg-p-nitroanilide (NS3 mutant T111F) [Chappell 2006]; 0.057 s-1 for Ac-Leu-Lys-Lys-Arg-p-nitroanilide (NS3 mutant V154F) [Chappell 2006]; 0.06 s-1 for Ac-Leu-Lys-Lys-Arg-p-nitroanilide (NS3 mutant T111L) [Chappell 2006]; 0.11 s-1 for 2-Naph-hArg-Lys-Arg-p-nitroanilide [Chappell 2006]; 0.164 s-1 for Ac-Leu-Lys-Lys-Arg-p-nitroanilide (NS3 mutant I162F) [Chappell 2006]; 0.181 s-1 for Ac-Leu-Lys-Lys-Arg-p-nitroanilide (NS3 mutant A164V) [Chappell 2006]; 0.198 s-1 for Ac-Leu-Lys-Lys-Arg-p-nitroanilide (NS3 mutant T111F) [Chappell 2006]; 0.245 s-1 for Ac-Leu-Gln-Tyr-Thr-Lys-Arg-p-nitroanilide (NS3 mutant V154L) [Chappell 2006]; 0.26 s-1 for Ac-Leu-Lys-Lys-Arg-p-nitroanilide (NS3 mutant A164S) [Chappell 2006]; 0.266 s-1 for Ac-Leu-Gln-Tyr-Thr-Lys-Arg-p-nitroanilide [Chappell 2006]
kcat in West Nile virus: 0.27 s-1 for 2-Naph-Orn-Orn-Arg-p-nitroanilide [Chappell 2006]; 0.297 s-1 for Ac-Leu-Gln-Tyr-Thr-Lys-Arg-p-nitroanilide (NS3 mutant V166L) [Chappell 2006]; 0.3 s-1 for 2-Naph-Lys-AcLys-Arg-p-nitroanilide [Chappell 2006]; 0.314 s-1 for Ac-Leu-Gln-Tyr-Thr-Lys-Arg-p-nitroanilide (NS3 mutant M156A) [Chappell 2006]; 0.32 s-1 for 2-Naph-Cit-Lys-Arg-p-nitroanilide [Chappell 2006]; 0.43 s-1 for 2-Naph-Lys-Cit-Arg-p-nitroanilide [Chappell 2006]; 0.5 s-1 for Ac-Leu-3Pya-Lys-Arg-p-nitroanilide [Chappell 2006]; 0.57 s-1 for 2-Naph-Cit-Orn-Arg-p-nitroanilide [Chappell 2006]; 0.59 s-1 for 2-Naph-Lys-hArg-Arg-p-nitroanilide [Chappell 2006]; 0.638 s-1 for Ac-Leu-Lys-Lys-Arg-p-nitroanilide (NS3 mutant V166L) [Chappell 2006]; 0.72 s-1 for Ac-Leu-nPhe-Lys-Arg-p-nitroanilide [Chappell 2006]; 0.733 s-1 for Ac-Leu-Lys-Lys-Arg-p-nitroanilide (NS3 mutant I155F) [Chappell 2006]; 0.75 s-1 for Ac-Leu-aPhe-Lys-Arg-p-nitroanilide [Chappell 2006]; 0.778 s-1 for Ac-Leu-Lys-Lys-Arg-p-nitroanilide (NS3 mutant M156A) [Chappell 2006]; 0.8 s-1 for Ac-Leu-Lys-Lys-Arg-p-nitroanilide (NS3 mutant V154L) [Chappell 2006]; 0.89 s-1 for 2-Naph-Lys-Arg-Arg-p-nitroanilide [Chappell 2006]; 0.9 s-1 for Ac-Leu-4Pya-Lys-Arg-p-nitroanilide [Chappell 2006]; 0.96 s-1 for 2-Naph-3Pya-Lys-Arg-p-nitroanilide [Chappell 2006]; 0.98 s-1 for 2-Naph-Orn-Lys-Arg-p-nitroanilide [Chappell 2006]; 1.08 s-1 for 2-Naph-Lys-Lys-Arg-p-nitroanilide [Chappell 2006]; 1.44 s-1 for Ac-Leu-Cit-Lys-Arg-p-nitroanilide [Chappell 2006]; 1.58 s-1 for 2-Naph-Lys-Orn-Arg-p-nitroanilide [Chappell 2006]; 1.6 s-1 for Ac-Aib-Lys-Lys-Arg-p-nitroanilide [Chappell 2006]; 1.64 s-1 for Ac-Leu-Lys-Lys-Arg-p-nitroanilide [Chappell 2006]; 1.74 s-1 for Ac-Tbg-Lys-Lys-Arg-p-nitroanilide [Chappell 2006]; 1.78 s-1 for Ac-Chg-Lys-Lys-Arg-p-nitroanilide [Chappell 2006]; 1.79 s-1 for Ac-Leu-Orn-Lys-Arg-p-nitroanilide [Chappell 2006]; 2.28 s-1 for Ac-Cha-Lys-Lys-Arg-p-nitroanilide [Chappell 2006]; 2.35 s-1 for Ac-Nle-Lys-Lys-Arg-p-nitroanilide [Chappell 2006]; 2.36 s-1 for Ac-Nva-Lys-Lys-Arg-p-nitroanilide [Chappell 2006]; 2.51 s-1 for Ac-Aoc-Lys-Lys-Arg-p-nitroanilide [Chappell 2006]; 118 s-1 for Ac-Leu-hArg-Lys-Arg-p-nitroanilide [Chappell 2006]
Post-translational modification in West Nile virus: proteolytic modification (autolytic conversion of 36 kDa NS2B-NS3 construct into the 30 kDa NS3 enzyme) [Shiryaev 2006]
Variants in West Nile virus: H51A (less than 1% of wild-type activity, no autolytic conversion into mature enzyme) [Shiryaev 2006]; D129A (15fold increase in KM-value compared to wild-type) [Chappell 2005]; D129E (3fold increase in KM-value compared to wild-type) [Chappell 2005]; D129N (3fold increase in KM-value compared to wild-type) [Chappell 2005]; N152A (inactive) [Chappell 2005]; S135A (inactive) [Chappell 2005]; S160A (2fold increase in KM-value compared to wild-type) [Chappell 2005]; S163A (inactive) [Chappell 2005]; V115A (2fold increase in KM-value compared to wild-type) [Chappell 2005]; V115F (inactive) [Chappell 2005]; Y150A (inactive) [Chappell 2005]; Y150F (50% increase in KM-value compared to wild-type) [Chappell 2005]; A164S (impaired function compared with wild type enzyme, decreases in substrate affinity) [Chappell 2006]; A164V (impaired function compared with wild type enzyme, decreases in substrate affinity) [Chappell 2006]; I155F (impaired function compared with wild type enzyme, decreases in substrate affinity) [Chappell 2006]; I162F (impaired function compared with wild type enzyme, decreases in substrate affinity) [Chappell 2006]; M156A (impaired function compared with wild type enzyme, decreases in substrate affinity) [Chappell 2006]; T111F (impaired function compared with wild type enzyme, decreases in substrate affinity) [Chappell 2006]; T111L (impaired function compared with wild type enzyme, decreases in substrate affinity) [Chappell 2006]; V154F (impaired function compared with wild type enzyme, decreases in substrate affinity) [Chappell 2006]; V154L (impaired function compared with wild type enzyme, decreases in substrate affinity) [Chappell 2006]; V166L (impaired function compared with wild type enzyme, decreases in substrate affinity) [Chappell 2006]
Subunits in West Nile virus: x * 30000, mature protein, SDS-PAGE [Shiryaev 2006]; x * 32000, SDS-PAGE [Chappell 2005]
Molecular weight in West Nile virus: 30000 Da (x * 30000, mature protein, SDS-PAGE) [Shiryaev 2006]; 32000 Da (x * 32000, SDS-PAGE) [Chappell 2005]
Crystal structure in West Nile virus: modeling of enzyme based on structures of dengue-2 and hepatitis C viral proteases [Nall 2004]; crystal structure of NS2B/NS3 protease reveals that Asn-84 of the NS2B cofactor is within hydrogen bonding distance of the P2 Lys of the bound ligand.Asn-84 is located within a highly conserved region of the cofactor, the Gly residue on the N-terminal side is completely conserved, and the third residue on the C-terminal side is a highly conserved hydrophobic Leu or Ile [Chappell 2006]; crystal structure of NS2B-NS3pro cocrystallized with the tetrapeptide aldehyde Bz-nKRR-HS1. S2 pockets are the key peptide recognition sites. A residue capable of both pi-stacking and hydrogen bonding is favored in the S1 pocket, while a positively charged residue is preferred in the S2 pocket [Knox 2006]
Purification in West Nile virus: recombinant protein, autolytic conversion of 36 kDa NS2B-NS3 construct into the 30 kDa NS3 enzyme [Shiryaev 2006]
Application in West Nile virus: drug development (optimization of tetrapeptide substrates for enhanced protease affinity and processing efficiency provides important clues for developing inhibitors of West Nile Virus infection) [Chappell 2006]; drug development (NS2B/NS3 protease crystal structure provides useful guidance in the drug discovery process for related Flavivirus proteases, given the large degree of homology within the family) [Knox 2006]
Names used in West Nile virus: NS2B/NS3 protease [Chappell 2006]; NS3 protease [Chappell 2006, Knox 2006]

Protein in Hepatitis C virus genotype 1b: P26662 (HCV, isolate Japanese) [Shi 2015, Oezen 2019]; P26663 (HCV, isolate BK) [Wang 2017]
Substrates and products in Hepatitis C virus genotype 1b: viral substrates of HCV NS3/4A protease share a conserved binding shape at the active site. Comparison of amino acid cleavage site sequences of four HCV NS3/4A protease viral substrates. Substrates fill a conserved volume within the active site known as the substrate envelope, and primary drug resistance mutations occur where inhibitors protrude outside of the substrate envelope. These residues are often not evolutionarily conserved or are not necessary for biological function [Oezen 2019]
Inhibitors (-) in Hepatitis C virus genotype 1b: (2S,4S)-1-((S)-2-(furan-2-carboxamido)-3,3-dimethylbutanoyl)-N-((S)-4-methyl-1-(4-methylphenylsulfonamido)-1-oxopentan-2-yl)-4-(4-phenyl-1H-1,2,3-triazol-1-yl)pyrrolidine-2-carboxamide [Shi 2015]; (2S,4S)-1-((S)-2-benzamido-2-cyclohexylacetyl)-N-((R)-1-(cyclopropanesulfonamido)-1-oxo-3-phenylpropan-2-yl)-4-(4-phenyl-1H-1,2,3-triazol-1-yl)pyrrolidine-2-carboxamide [Shi 2015]; (2S,4S)-1-((S)-2-benzamido-2-cyclohexylacetyl)-N-((S)-4-methyl-1-(4-methylphenylsulfonamido)-1-oxopentan-2-yl)-4-(4-phenyl-1H-1,2,3-triazol-1-yl)pyrrolidine-2-carboxamide [Shi 2015]; (2S,4S)-1-((S)-2-cyclohexyl-2-(thiophene-2-carboxamido)acetyl)-N-((S)-4-methyl-1-(4-methylphenylsulfonamido)-1-oxopentan-2-yl)-4-(4-phenyl-1H-1,2,3-triazol-1-yl)pyrrolidine-2-carboxamide [Shi 2015]; (2S,4S)-1-((S)-2-cyclohexyl-2-isobutyramidoacetyl)-N-((R)-1-(cyclopropanesulfonamido)-1-oxo-3-phenylpropan-2-yl)-4-(4-phenyl-1H-1,2,3-triazol-1-yl)pyrrolidine-2-carboxamide [Shi 2015]; (2S,4S)-1-((S)-2-isobutyramido-3-phenylpropanoyl)-N-((S)-4-methyl-1-(4-methylphenylsulfonamido)-1-oxopentan-2-yl)-4-(4-phenyl-1H-1,2,3-triazol-1-yl)pyrrolidine-2-carboxamide [Shi 2015]; benzyl((S)-1-cyclohexyl-2-((2S,4S)-2-(((R)-1-(cyclopropanesulfonamido)-1-oxo-3-phenylpropan-2-yl)carbamoyl)-4-(4-phenyl-1H-1,2,3-triazol-1-yl)pyrrolidin-1-yl)-2-oxoethyl)carbamate [Shi 2015]; boceprevir [Shi 2015, Oezen 2019]; design and synthesis of a series of novel compounds by incorporating different amino acid residues in P1/P1' and P3/P3' position to develop antiviral agents. All designed compounds show moderate anti-HCV NS3 protease activity, detailed structure-activity relationship (SAR) analysis, overview [Shi 2015]; N-(tert-butoxycarbonyl)-3-methyl-L-valyl-(4S)-4-(4-methoxybenzamido)-L-prolyl-N-(cyclopropanesulfonyl)-L-leucinamide [Shi 2015]; N-(tert-butoxycarbonyl)-3-methyl-L-valyl-(4S)-4-[(naphthalene-2-carbonyl)amino]-L-prolyl-N-(cyclopropanesulfonyl)-L-leucinamide [Shi 2015]; N-(tert-butoxycarbonyl)-3-methyl-L-valyl-(4S)-4-[2-(2,3-dimethylanilino)benzamido]-L-prolyl-N-(cyclopropanesulfonyl)-L-leucinamide [Shi 2015]; telaprevir [Shi 2015, Oezen 2019]; tert-butyl((S)-1-((2S,4S)-2-(((R)-1-(cyclopropanesulfonamido)-1-oxo-3-phenylpropan-2-yl)carbamoyl)-4-(4-phenyl-1H-1,2,3-triazol-1-yl)pyrrolidin-1-yl)-1-oxo-3-phenylpropan-2-yl)carbamate [Shi 2015]; tert-butyl((S)-1-((2S,4S)-2-(((R)-1-(cyclopropanesulfonamido)-1-oxo-3-phenylpropan-2-yl)carbamoyl)-4-(4-phenyl-1H-1,2,3-triazol-1-yl)pyrrolidin-1-yl)-3,3-dimethyl-1-oxobutan-2-yl)carbamate [Shi 2015]
Inhibitors (-) in Hepatitis C virus genotype 1b: tert-butyl((S)-1-((2S,4S)-2-(((R)-1-(cyclopropanesulfonamido)-1-oxo-3-phenylpropan-2-yl)carbamoyl)-4-(4-phenyl-1H-1,2,3-triazol-1-yl)pyrrolidin-1-yl)-4-methyl-1-oxopentan-2-yl)carbamate [Shi 2015]; tert-butyl((S)-1-((2S,4S)-2-(((S)-4-methyl-1-(4-methylphenylsulfonamido)-1-oxopentan-2-yl)carbamoyl)-4-(4-phenyl-1H-1,2,3-triazol-1-yl)pyrrolidin-1-yl)-1-oxo-3-phenylpropan-2-yl)carbamate [Shi 2015]; tert-butyl((S)-1-cyclohexyl-2-((2S,4S)-2-(((R)-1-(cyclopropanesulfonamido)-1-oxo-3-phenylpropan-2-yl)carbamoyl)-4-(4-phenyl-1H-1,2,3-triazol-1-yl)pyrrolidin-1-yl)-2-oxoethyl)-carbamate [Shi 2015]; tert-butyl((S)-3,3-dimethyl-1-((2S,4S)-2-(((S)-4-methyl-1-(4-methylphenylsulfonamido)-1-oxopentan-2-yl)carbamoyl)-4-(4-phenyl-1H-1,2,3-triazol-1-yl)pyrrolidin-1-yl)-1-oxobutan-2-yl)carbamate [Shi 2015]; tert-butyl((S)-3-(1H-indol-3-yl)-1-((2S,4S)-2-(((S)-4-methyl-1-(4-methylphenylsulfonamido)-1-oxopentan-2-yl)carbamoyl)-4-(4-phenyl-1H-1,2,3-triazol-1-yl)pyrrolidin-1-yl)-1-oxopropan-2-yl)carbamate [Shi 2015]; asunaprevir [Wang 2017, Oezen 2019]; BMS-605339 [Wang 2017]; design and synthesis of a series of potent NS3 protease inhibitors for the treatment of hepatitis C virus, structure-activity relationships of 4-hydroxy-4-biaryl-proline acylsulfonamide tripeptides, overview [Wang 2017]; N-(tert-butoxycarbonyl)-3-methyl-L-valyl-(4R)-4-(3-chlorophenyl)-N-[(1R,2S)-1-[(cyclopropanesulfonyl)acetyl]-2-ethenylcyclopropyl]-4-hydroxy-L-prolinamide [Wang 2017]; N-(tert-butoxycarbonyl)-3-methyl-L-valyl-(4R)-4-biphenyl-4-yl-N-[(1R,2S)-1-[(cyclopropylsulfonyl)acetyl]-2-ethenylcyclopropyl]-4-hydroxy-L-prolinamide [Wang 2017]; N-(tert-butoxycarbonyl)-3-methyl-L-valyl-(4R)-4-biphenyl-4-yl-N-[(1R,2S)-1-[(cyclopropylsulfonyl)acetyl]-2-ethenylcyclopropyl]-4-methoxy-L-prolinamide [Wang 2017]; N-(tert-butoxycarbonyl)-3-methyl-L-valyl-(4R)-N-[(1R)-2-carboxy-2-ethenylcyclopropyl]-4-[(7-methoxy-2-phenylquinolin-4-yl)oxy]-L-prolinamide [Wang 2017]; N-(tert-butoxycarbonyl)-3-methyl-L-valyl-(4R)-N-[(1R)-2-[(cyclopropylsulfonyl)carbamoyl]-2-ethenylcyclopropyl]-4-[(6-methoxyisoquinolin-1-yl)oxy]-L-prolinamide [Wang 2017]; N-(tert-butoxycarbonyl)-3-methyl-L-valyl-(4R)-N-[(1R,2S)-1-[(cyclopropanesulfonyl)acetyl]-2-ethenylcyclopropyl]-4-(3-fluorophenyl)-4-hydroxy-L-prolinamide [Wang 2017]; N-(tert-butoxycarbonyl)-3-methyl-L-valyl-(4R)-N-[(1R,2S)-1-[(cyclopropanesulfonyl)acetyl]-2-ethenylcyclopropyl]-4-(4-fluorophenyl)-4-hydroxy-L-prolinamide [Wang 2017]; N-(tert-butoxycarbonyl)-3-methyl-L-valyl-(4R)-N-[(1R,2S)-1-[(cyclopropanesulfonyl)acetyl]-2-ethenylcyclopropyl]-4-hydroxy-4-(3-methoxyphenyl)-L-prolinamide [Wang 2017]
Inhibitors (-) in Hepatitis C virus genotype 1b: N-(tert-butoxycarbonyl)-3-methyl-L-valyl-(4R)-N-[(1R,2S)-1-[(cyclopropanesulfonyl)acetyl]-2-ethenylcyclopropyl]-4-hydroxy-4-(3-methylphenyl)-L-prolinamide [Wang 2017]; N-(tert-butoxycarbonyl)-3-methyl-L-valyl-(4R)-N-[(1R,2S)-1-[(cyclopropanesulfonyl)acetyl]-2-ethenylcyclopropyl]-4-hydroxy-4-(4-methoxyphenyl)-L-prolinamide [Wang 2017]; N-(tert-butoxycarbonyl)-3-methyl-L-valyl-(4R)-N-[(1R,2S)-1-[(cyclopropanesulfonyl)acetyl]-2-ethenylcyclopropyl]-4-hydroxy-4-phenyl-L-prolinamide [Wang 2017]; N-(tert-butoxycarbonyl)-3-methyl-L-valyl-(4R)-N-[(1R,2S)-1-[(cyclopropylsulfonyl)acetyl]-2-ethenylcyclopropyl]-4-(2,5-dimethylphenyl)-4-hydroxy-L-prolinamide [Wang 2017]; N-(tert-butoxycarbonyl)-3-methyl-L-valyl-(4R)-N-[(1R,2S)-1-[(cyclopropylsulfonyl)acetyl]-2-ethenylcyclopropyl]-4-(3,5-dimethylphenyl)-4-hydroxy-L-prolinamide [Wang 2017]; N-(tert-butoxycarbonyl)-3-methyl-L-valyl-(4R)-N-[(1R,2S)-1-[(cyclopropylsulfonyl)acetyl]-2-ethenylcyclopropyl]-4-(3-fluoro-4-methylphenyl)-4-hydroxy-L-prolinamide [Wang 2017]; N-(tert-butoxycarbonyl)-3-methyl-L-valyl-(4R)-N-[(1R,2S)-1-[(cyclopropylsulfonyl)acetyl]-2-ethenylcyclopropyl]-4-(4-fluoro-3-methylphenyl)-4-hydroxy-L-prolinamide [Wang 2017]; N-(tert-butoxycarbonyl)-3-methyl-L-valyl-(4R)-N-[(1R,2S)-1-[(cyclopropylsulfonyl)acetyl]-2-ethenylcyclopropyl]-4-(5-fluoro-2-methoxyphenyl)-4-hydroxy-L-prolinamide [Wang 2017]; N-(tert-butoxycarbonyl)-3-methyl-L-valyl-(4R)-N-[(1R,2S)-1-[(cyclopropylsulfonyl)acetyl]-2-ethenylcyclopropyl]-4-hydroxy-4-(2'-methoxybiphenyl-4-yl)-L-prolinamide [Wang 2017]; N-(tert-butoxycarbonyl)-3-methyl-L-valyl-(4R)-N-[(1R,2S)-1-[(cyclopropylsulfonyl)acetyl]-2-ethenylcyclopropyl]-4-hydroxy-4-(4'-methoxybiphenyl-3-yl)-L-prolinamide [Wang 2017]; N-(tert-butoxycarbonyl)-3-methyl-L-valyl-(4R)-N-[(1R,2S)-1-[(cyclopropylsulfonyl)acetyl]-2-ethenylcyclopropyl]-4-hydroxy-4-(4-phenoxyphenyl)-L-prolinamide [Wang 2017]; N-(tert-butoxycarbonyl)-3-methyl-L-valyl-(4R)-N-[(1R,2S)-1-[(cyclopropylsulfonyl)acetyl]-2-ethenylcyclopropyl]-4-hydroxy-4-naphthalen-2-yl-L-prolinamide [Wang 2017]; N-(tert-butoxycarbonyl)-3-methyl-L-valyl-(4R)-N-[(1R,2S)-1-[(cyclopropylsulfonyl)acetyl]-2-ethenylcyclopropyl]-4-hydroxy-4-[2-(morpholin-4-ylmethyl)phenyl]-L-prolinamide [Wang 2017]; N-(tert-butoxycarbonyl)-3-methyl-L-valyl-(4R)-N-[(1R,2S)-1-[(cyclopropylsulfonyl)acetyl]-2-ethenylcyclopropyl]-4-hydroxy-4-[3-(morpholin-4-ylmethyl)phenyl]-L-prolinamide [Wang 2017]; N-(tert-butoxycarbonyl)-3-methyl-L-valyl-(4R)-N-[(1R,2S)-1-[(cyclopropylsulfonyl)acetyl]-2-ethenylcyclopropyl]-4-hydroxy-4-[3-(propan-2-yl)phenyl]-L-prolinamide [Wang 2017]
Inhibitors (-) in Hepatitis C virus genotype 1b: N-(tert-butoxycarbonyl)-3-methyl-L-valyl-(4R)-N-[(1R,2S)-1-[(cyclopropylsulfonyl)acetyl]-2-ethenylcyclopropyl]-4-hydroxy-4-[3-(propan-2-yloxy)phenyl]-L-prolinamide [Wang 2017]; N-(tert-butoxycarbonyl)-3-methyl-L-valyl-(4R)-N-[(1R,2S)-1-[(cyclopropylsulfonyl)acetyl]-2-ethenylcyclopropyl]-4-hydroxy-4-[4-(1,3-thiazol-2-yl)phenyl]-L-prolinamide [Wang 2017]; N-(tert-butoxycarbonyl)-3-methyl-L-valyl-(4R)-N-[(1R,2S)-1-[(cyclopropylsulfonyl)acetyl]-2-ethenylcyclopropyl]-4-hydroxy-4-[4-(1H-pyrrol-1-yl)phenyl]-L-prolinamide [Wang 2017]; N-(tert-butoxycarbonyl)-3-methyl-L-valyl-(4R)-N-[(1R,2S)-1-[(cyclopropylsulfonyl)acetyl]-2-ethenylcyclopropyl]-4-hydroxy-4-[4-(pyridin-2-yl)phenyl]-L-prolinamide [Wang 2017]; N-(tert-butoxycarbonyl)-3-methyl-L-valyl-(4R)-N-[(1R,2S)-1-[(cyclopropylsulfonyl)acetyl]-2-ethenylcyclopropyl]-4-[3-(dimethylamino)phenyl]-4-hydroxy-L-prolinamide [Wang 2017]; N-(tert-butoxycarbonyl)-3-methyl-L-valyl-(4S)-4-(1,3-benzothiazol-2-yl)-N-[(1R,2S)-1-[(cyclopropylsulfonyl)acetyl]-2-ethenylcyclopropyl]-4-hydroxy-L-prolinamide [Wang 2017]; N-(tert-butoxycarbonyl)-3-methyl-L-valyl-(4S)-N-[(1R,2S)-1-[(cyclopropylsulfonyl)acetyl]-2-ethenylcyclopropyl]-4-hydroxy-4-prop-2-en-1-yl-L-prolinamide [Wang 2017]; N-(tert-butoxycarbonyl)-3-methyl-L-valyl-N-[(1R,2S)-1-[(cyclopropylsulfonyl)acetyl]-2-ethenylcyclopropyl]-4-oxo-L-prolinamide [Wang 2017]; danoprevir [Oezen 2019]; faldaprevir [Oezen 2019]; glecaprevir [Oezen 2019]; grazoprevir [Oezen 2019]; MK-5172 [Oezen 2019]; structural analysis, differences in how inhibitors fit within the substrate envelope and interact with the binding site trend with differential drug resistance patterns, hydrogen bond interactions between ligands and side chain atoms in the HCV NS3/4A protease active site, and differential van der Waals interactions on the binding surface of HCV NS3/4A protease, detailed overview. There are many basic residues in the S6 pocket, such as R119, R123, R161, and K165, which make conserved interactions with the conserved acidic D or E residue at the P6 position of the substrate. A drug design strategies focusing on inhibitors with a P1-P3 macrocycle and flexible quinoxiline-related P2 moieties may be an optimal strategy, given high potency can be achieved without compromising the resistance profile. Another drug design strategy is extending inhibitors in the P1' and P4-P6 regions to make increased contacts with conserved residues in the S1' and S4-S6 pockets to increase inhibitor potency while decreasing susceptibility to drug resistance mutations. Q80K is a polymorphism that impacts the activity of most protease inhibitors. Boceprevir, telaprevir, simeprevir, danoprevir, asunaprevir, and faldaprevir are susceptible to mutations at Q80. Drug resistance mutations at residues R155, A156, and D168, are located close to the catalytic triad, impact the most inhibitors. Boceprevir and telaprevir are the oldest inhibitors and are susceptible to drug resistance, with main drug resistance mutations at residues V36, T54, R155, and A156 [Oezen 2019]
Inhibitors (-) in Hepatitis C virus genotype 1b: narlaprevir [Oezen 2019]; paritaprevir [Oezen 2019]; simeprevir [Oezen 2019]; sovaprevir [Oezen 2019]; vaniprevir [Oezen 2019]; vedroprevir [Oezen 2019]
Ki in Hepatitis C virus genotype 1b: 0.000014 mM for boceprevir (pH 7.5, temperature not specified in the publication) [Shi 2015]; 0.00004 mM for telaprevir (pH 7.5, temperature not specified in the publication) [Shi 2015]; 0.00000014 mM for grazoprevir (pH and temperature not specified in the publication) [Oezen 2019]; 0.00000036 mM for simeprevir (pH and temperature not specified in the publication) [Oezen 2019]; 0.0000004 mM for asunaprevir (pH and temperature not specified in the publication) [Oezen 2019]; 0.00000074 mM for vaniprevir (pH and temperature not specified in the publication) [Oezen 2019]; 0.00000097 mM for faldaprevir (pH and temperature not specified in the publication) [Oezen 2019]; 0.000001 mM for danoprevir (pH and temperature not specified in the publication) [Oezen 2019]; 0.000007 mM for narlaprevir (pH and temperature not specified in the publication) [Oezen 2019]; 0.000014 mM for boceprevir (pH and temperature not specified in the publication) [Oezen 2019]; 0.0000344 mM for telaprevir (pH and temperature not specified in the publication) [Oezen 2019]
IC50 in Hepatitis C virus genotype 1b: 0.00045 mM for telaprevir (pH 7.5, temperature not specified in the publication) [Shi 2015]; 0.0019 mM for (2S,4S)-1-((S)-2-cyclohexyl-2-(thiophene-2-carboxamido)acetyl)-N-((S)-4-methyl-1-(4-methylphenylsulfonamido)-1-oxopentan-2-yl)-4-(4-phenyl-1H-1,2,3-triazol-1-yl)pyrrolidine-2-carboxamide (pH 7.5, temperature not specified in the publication) [Shi 2015]; 0.0021 mM for N-(tert-butoxycarbonyl)-3-methyl-L-valyl-(4S)-4-[2-(2,3-dimethylanilino)benzamido]-L-prolyl-N-(cyclopropanesulfonyl)-L-leucinamide (pH 7.5, temperature not specified in the publication) [Shi 2015]; 0.0025 mM for (2S,4S)-1-((S)-2-benzamido-2-cyclohexylacetyl)-N-((S)-4-methyl-1-(4-methylphenylsulfonamido)-1-oxopentan-2-yl)-4-(4-phenyl-1H-1,2,3-triazol-1-yl)pyrrolidine-2-carboxamide (pH 7.5, temperature not specified in the publication) [Shi 2015]; 0.0045 mM for benzyl((S)-1-cyclohexyl-2-((2S,4S)-2-(((R)-1-(cyclopropanesulfonamido)-1-oxo-3-phenylpropan-2-yl)carbamoyl)-4-(4-phenyl-1H-1,2,3-triazol-1-yl)pyrrolidin-1-yl)-2-oxoethyl)carbamate (pH 7.5, temperature not specified in the publication) [Shi 2015]; 0.0056 mM for tert-butyl((S)-3-(1H-indol-3-yl)-1-((2S,4S)-2-(((S)-4-methyl-1-(4-methylphenylsulfonamido)-1-oxopentan-2-yl)carbamoyl)-4-(4-phenyl-1H-1,2,3-triazol-1-yl)pyrrolidin-1-yl)-1-oxopropan-2-yl)carbamate (pH 7.5, temperature not specified in the publication) [Shi 2015]; 0.0059 mM for tert-butyl((S)-1-((2S,4S)-2-(((S)-4-methyl-1-(4-methylphenylsulfonamido)-1-oxopentan-2-yl)carbamoyl)-4-(4-phenyl-1H-1,2,3-triazol-1-yl)pyrrolidin-1-yl)-1-oxo-3-phenylpropan-2-yl)carbamate (pH 7.5, temperature not specified in the publication) [Shi 2015]; 0.0071 mM for tert-butyl((S)-1-((2S,4S)-2-(((R)-1-(cyclopropanesulfonamido)-1-oxo-3-phenylpropan-2-yl)carbamoyl)-4-(4-phenyl-1H-1,2,3-triazol-1-yl)pyrrolidin-1-yl)-1-oxo-3-phenylpropan-2-yl)carbamate (pH 7.5, temperature not specified in the publication) [Shi 2015]; 0.0074 mM for (2S,4S)-1-((S)-2-benzamido-2-cyclohexylacetyl)-N-((R)-1-(cyclopropanesulfonamido)-1-oxo-3-phenylpropan-2-yl)-4-(4-phenyl-1H-1,2,3-triazol-1-yl)pyrrolidine-2-carboxamide (pH 7.5, temperature not specified in the publication) [Shi 2015]; 0.034 mM for (2S,4S)-1-((S)-2-(furan-2-carboxamido)-3,3-dimethylbutanoyl)-N-((S)-4-methyl-1-(4-methylphenylsulfonamido)-1-oxopentan-2-yl)-4-(4-phenyl-1H-1,2,3-triazol-1-yl)pyrrolidine-2-carboxamide (pH 7.5, temperature not specified in the publication) [Shi 2015]; 0.072 mM for tert-butyl((S)-1-cyclohexyl-2-((2S,4S)-2-(((R)-1-(cyclopropanesulfonamido)-1-oxo-3-phenylpropan-2-yl)carbamoyl)-4-(4-phenyl-1H-1,2,3-triazol-1-yl)pyrrolidin-1-yl)-2-oxoethyl)-carbamate (pH 7.5, temperature not specified in the publication) [Shi 2015]

References:
[Shiryaev 2006] Shiryaev, S.A.; Ratnikov, B.I.; Chekanov, A.V.; Sikora, S.; Rozanov, D.V.; Godzik, A.; Wang, J.; Smith, J.W.; Huang, Z.; Lindberg, I.; Samuel, M.A.; Diamond, M.S.; Strongin, A.Y. Cleavage targets and the D-arginine-based inhibitors of the West Nile virus NS3 processing proteinase (2006), Biochem. J., 393, 503-511.
[Nall 2004] Nall, T.A.; Chappell, K.J.; Stoermer, M.J.; Fang, N.X.; Tyndall, J.D.; Young, P.R.; Fairlie, D.P. Enzymatic characterization and homology model of a catalytically active recombinant West Nile virus NS3 protease (2004), J. Biol. Chem., 279, 48535-48542.
[Chappell 2005] Chappell, K.J.; Nall, T.A.; Stoermer, M.J.; Fang, N.X.; Tyndall, J.D.; Fairlie, D.P.; Young, P.R. Site-directed mutagenesis and kinetic studies of the West Nile Virus NS3 protease identify key enzyme-substrate interactions (2005), J. Biol. Chem., 280, 2896-2903.
[Chappell 2006] Chappell, K.J.; Stoermer, M.J.; Fairlie, D.P.; Young, P.R. Insights to substrate binding and processing by West Nile Virus NS3 protease through combined modeling, protease mutagenesis, and kinetic studies (2006), J. Biol. Chem., 281, 38448-38458.
[Knox 2006] Knox, J.E.; Ma, N.L.; Yin, Z.; Patel, S.J.; Wang, W.L.; Chan, W.L.; Ranga Rao, K.R.; Wang, G.; Ngew, X.; Patel, V.; Beer, D.; Lim, S.P.; Vasudevan, S.G.; Keller, T.H. Peptide inhibitors of West Nile NS3 protease: SAR study of tetrapeptide aldehyde inhibitors (2006), J. Med. Chem., 49, 6585-6590.
[Shi 2015] Shi, F.; Zhang, Y.; Xu, W. Discovery of a series of novel compounds with moderate anti-hepatitis C virus NS3 protease activity in vitro (2015), Bioorg. Med. Chem., 23, 5539-5545 .
[Wang 2017] Wang, A.X.; Chen, J.; Zhao, Q.; Sun, L.Q.; Friborg, J.; Yu, F.; Hernandez, D.; Good, A.C.; Klei, H.E.; Rajamani, R.; Mosure, K.; Knipe, J.O.; Li, D.; Zhu, J.; Levesque, P.C.; McPhee, F.; Meanwell, N.A.; Scola, P.M. Structure-activity relationships of 4-hydroxy-4-biaryl-proline acylsulfonamide tripeptides A series of potent NS3 protease inhibitors for the treatment of hepatitis C virus (2017), Bioorg. Med. Chem. Lett., 27, 590-596 .
[Oezen 2019] Oezen, A.; Prachanronarong, K.; Matthew, A.N.; Soumana, D.I.; Schiffer, C.A. Resistance outside the substrate envelope hepatitis C NS3/4A protease inhibitors (2019), Crit. Rev. Biochem. Mol. Biol., 54, 11-26 .